A biochemical reaction

Equation
3-Oxochol-4-en-24-oyl-CoA + NAD+ <=> 3-Oxochola-4,6-dien-24-oyl-CoA + NADH + H+

Compounds
* NAD+ (C00003, C21H28N7O14P2)
* NADH (C00004, C21H29N7O14P2)
* H+ (C00080, H)
* 3-Oxochola-4,6-dien-24-oyl-CoA (C21472, C45H68N7O18P3S)
* 3-Oxochol-4-en-24-oyl-CoA (C21906, C45H70N7O18P3S)

Substrate-product pairs
* 3-Oxochola-4,6-dien-24-oyl-CoA / 3-Oxochol-4-en-24-oyl-CoA (RC03496)

The reaction described above: 3-oxochol-4-en-24-oyl-CoA Delta6-oxidoreductase
KEGG reaction R12106

Enzymes
* 3-dehydro-bile acid Delta4,6-reductase (EC 1.3.1.114)

Cross-references
* RHEA: 56651
